Reaction: UDP-kanosamine <-> Kanosamine (SABIO-RK)
Pathways: Biosynthesis of ansamycins; Biosynthesis of secondary metabolites
KEGG Reaction: R06587